Reaction: choloyl-CoA + 7alpha-hydroxy-3-oxochol-4-en-24-oate = cholate + 7alpha-hydroxy-3-oxochol-4-en-24-oyl-CoA
Mass and charge balanced.
Compounds:
- choloyl-CoA (MNXM1104082; chebi:57373), C45H70N7O20P3S, charge -4, SMILES C[C@H](CCC(=O)SCCNC(=O)CCNC(=O)[C@H](O)C(C)(C)COP(=O)([O-])OP(=O)([O-])OC[C@H]1O[C@@H](N2C=NC3=C2N=CN=C3N)[C@H](O)[C@@H]1OP(=O)([O-])[O-])[C@H]1CC[C@H]2[C@@H]3[C@H](O)C[C@@H]4C[C@H](O)CC[C@]4(C)[C@H]3C[C@H](O)[C@]12C
- 7alpha-hydroxy-3-oxochol-4-en-24-oate (MNXM29541; chebi:87747), C24H35O4, charge -1, SMILES C[C@H](CCC(=O)[O-])[C@H]1CC[C@H]2[C@@H]3[C@H](O)CC4=CC(=O)CC[C@]4(C)[C@H]3CC[C@]12C
- cholate (MNXM1371683; chebi:29747), C24H39O5, charge -1, SMILES C[C@H](CCC(=O)[O-])[C@H]1CC[C@H]2[C@@H]3[C@H](O)C[C@@H]4C[C@H](O)CC[C@]4(C)[C@H]3C[C@H](O)[C@]12C
- 7alpha-hydroxy-3-oxochol-4-en-24-oyl-CoA (MNXM163698; chebi:140636), C45H66N7O19P3S, charge -4, SMILES C[C@H](CCC(=O)SCCNC(=O)CCNC(=O)[C@H](O)C(C)(C)COP(=O)([O-])OP(=O)([O-])OC[C@H]1O[C@@H](N2C=NC3=C2N=CN=C3N)[C@H](O)[C@@H]1OP(=O)([O-])[O-])[C@H]1CC[C@H]2[C@@H]3[C@H](O)CC4=CC(=O)CC[C@]4(C)[C@H]3CC[C@]12C

The same reaction in each source database:
- MetaCyc: 7alpha-hydroxy-3-oxochol-4-en-24-oyl-CoA + cholate => 7alpha-hydroxy-3-oxochol-4-enoate + choloyl-CoA

Names: bile acid CoA-transferase
EC numbers: 2.8.3.25 (bile acid CoA-transferase)
Source identifiers: MetaCyc RXN-21338
MetaNetX MNXR193049
